Reaction: Protein-L-serine-or-L-threonine + a dolichyl beta-D-mannosyl phosphate = H(+) + O-D-MANNOSYL-PROTEIN + C80 dolichol phosphate
Mass and charge balanced.
Compounds:
- Protein-L-serine-or-L-threonine (MNXM1091480; seedM:cpd37209), C3H5NO2*3, charge 1, SMILES [*][NH2+][C@H](C([*])=O)C([*])O
- a dolichyl beta-D-mannosyl phosphate (MNXM733599; metacycM:CPD-171), C86H142O9P, charge -1, SMILES CC(C)=CCC/C(C)=C/CC/C(C)=C/CC/C(C)=C\CC/C(C)=C\CC/C(C)=C\CC/C(C)=C\CC/C(C)=C\CC/C(C)=C\CC/C(C)=C\CC/C(C)=C\CC/C(C)=C\CC/C(C)=C\CC/C(C)=C\CC/C(C)=C\CCC(C)CCOP(=O)([O-])O[C@@H]1O[C@H](CO)[C@@H](O)[C@H](O)[C@@H]1O
- H(+) (MNXM1; mnx:PROTON), H, charge 1, SMILES [H+]
- O-D-MANNOSYL-PROTEIN (MNXM588346; seedM:cpd27692), C9H15NO7*3, charge 1, SMILES [*][NH2+][C@H](C([*])=O)C([*])O[C@H]1O[C@H](CO)[C@@H](O)[C@H](O)[C@@H]1O
- C80 dolichol phosphate (MNXM731232; metacycM:CPD-17833), C80H131O4P, charge -2, SMILES CC(C)=CCC/C(C)=C/CC/C(C)=C/CC/C(C)=C\CC/C(C)=C\CC/C(C)=C\CC/C(C)=C\CC/C(C)=C\CC/C(C)=C\CC/C(C)=C\CC/C(C)=C\CC/C(C)=C\CC/C(C)=C\CC/C(C)=C\CC/C(C)=C\CCC(C)CCOP(=O)([O-])[O-]

The same reaction in each source database:
- ModelSEED: CPD-171 + Protein-L-serine-or-L-threonine = H+ + DOLICHOLP + O-D-MANNOSYL-PROTEIN

Names: dolichyl-phosphate-mannose--protein mannosyltransferase
EC numbers: 2.4.1.109 (dolichyl-phosphate-mannose--protein mannosyltransferase)
Source identifiers: ModelSEED rxn46652
MetaNetX MNXR186993
